MNXR116708: (1->6)-alpha-D-glucan:(1->6)-alpha-D-glucan 6-alpha-D-[1->6alpha-D-glucano]-transferase (cyclizing)

Reaction: a cycloisomaltooligosaccharide = a (1->6)-alpha-D-glucan
Not balanced or not checked.
EC numbers: 2.4.1.248 (cycloisomaltooligosaccharide glucanotransferase)

The same reaction in each source database:
- MetaCyc RXN-11110: a (1->6)-alpha-D-glucan => a cycloisomaltooligosaccharide
- ModelSEED rxn21405 ((1->6)-alpha-D-glucan:(1->6)-alpha-D-glucan 6-alpha-D-[1->6alpha-D-glucano]-transferase (cyclizing); (1-6)-alpha-D-glucan:(1-6)-alpha-D-glucan 6-alpha-D-[1-6alpha-D-glucano]-transferase (cyclizing); RXN-11110.c; cycloisomaltooligosaccharide glucanotransferase): 1-6-alpha-D-glucan = Cycloisomaltooligosaccharides
